NRBF2 (Homo sapiens): relations recorded in Comparative Toxicogenomics Database
Gene-to-gene relations here were derived automatically, often by joining two papers through a shared chemical. They need not mean that one gene acts on the other.

NRBF2 has its state changed by ADIPOQ [PMID 19081562, 29389661]; AKR1C3 [PMID 19010312, 20036328, 29389661]; AQP7 [PMID 11972053, 32406909]; AQP9 [PMID 11972053, 19341753, 32406909]; AS3MT [PMID 28537708, 32406909]; BMP15 [PMID 22366471, 29389661]; BMP2 [PMID 23313114, 29389661]; CGA [PMID 19501113, 20378682, 22451503, 29389661]; CGB3 [PMID 8263139, 18191855, 19368227, 20130263, 22429990, 22461451 and 2 more]; CGB5 [PMID 8263139, 18191855, 19368227, 20130263, 22429990, 22461451 and 2 more]; CGB8 [PMID 8263139, 18191855, 19368227, 20130263, 22429990, 22461451 and 2 more]; COMT [PMID 15288375, 29389661]; CTSL [PMID 23968587, 32406909]; CYP19A1 [PMID 9435150, 16024248, 16030167, 16054388, 16569475, 21259292 and 4 more]; CYP1A1 [PMID 29389661, 31374317]; CYP2C19 [PMID 9714305, 29389661]; ESR1 [PMID 16061840, 29389661]; ESRRA [PMID 20351196, 29389661]; FGF8 [PMID 29389661]; FGF9 [PMID 22798350, 29389661]; FSHB [PMID 8263139, 17028438, 18535249, 19081562, 19501113, 22067323 and 12 more]; GDF9 [PMID 22366471, 29389661]; GSTO1 [PMID 16930657, 32406909]; HSD17B1 [PMID 16054388, 18855374, 29389661]; HSD17B12 [PMID 16166196, 17280614, 17641292, 29389661].
NRBF2 has its state changed by HSD17B2 [PMID 16054388, 29389661]; HSD17B4 [PMID 16054388, 29389661]; HSD17B7 [PMID 16054388, 29389661]; IGF1 [PMID 17656051, 19081562, 21239528, 21315524, 22798350, 23152920 and 2 more]; IGF2 [PMID 24055520, 29389661]; LHB [PMID 8263139, 19394185, 23433069, 29389661]; NAMPT [PMID 23315983, 29389661]; PNP [PMID 12928150, 19248796, 32406909]; PRL [PMID 2943108, 12650681, 29389661]; SLCO1B1 [PMID 16479312, 32406909]; SULT1E1 [PMID 29389661]; TGFB1 [PMID 18635743, 29389661]; TNF [PMID 16030167, 29389661].
NRBF2 is affected by 17beta-estradiol [PMID 29389661]; Arsenic [PMID 25304211]; Delta(9)-tetrahydrocannabinol [PMID 29691375]; FR900359 [PMID 37730182]; Lactic Acid [PMID 30851411]; Zinc deficiency [PMID 18593933]; all-trans-retinoic acid [PMID 33167477]; arsenite(3-) [PMID 32406909]; benzo[a]pyrene [PMID 27901495]; butanal [PMID 26079696]; caffeine [PMID 35688186]; cobalt dichloride [PMID 19376846]; cyclosporin A [PMID 20106945, 25562108]; cyproterone acetate [PMID 28751236]; dicrotophos [PMID 28302478]; phenobarbital [PMID 19159669]; tert-butyl hydroperoxide [PMID 15336504]; urethane [PMID 28818685]; valproic acid [PMID 28853863, 29201983].
NRBF2 is in a complex with AR; ESR1; G3BP1.